Pathway: pyridoxal 5'-phosphate biosynthesis
Organism: Staphylococcus aureus (strain bovine RF122 / ET3-1)

Class: Cofactor biosynthesis

Member: Pyridoxal 5'-phosphate synthase subunit PdxT, gene pdxT (SAB0470), UniProt Q2YSE1, EC 4.3.3.6, 3.5.1.2
  aldehydo-D-ribose 5-phosphate + D-glyceraldehyde 3-phosphate + L-glutamine = pyridoxal 5'-phosphate + L-glutamate + phosphate + 3 H2O + H(+) [RHEA:31507]
  L-glutamine + H2O = L-glutamate + NH4(+) [RHEA:15889]
  Function: Catalyzes the hydrolysis of glutamine to glutamate and ammonia as part of the biosynthesis of pyridoxal 5'-phosphate. The resulting ammonia molecule is channeled to the active site of PdxS.
  Evidence for the pathway: by sequence model
